Caption: Dysregulation of the mitochondrial-mediated intrinsic apoptotic pathway plays a central role in CRCVarious natural or synthetic compounds can regulate apoptosis signaling in CRC cells by influencing MOMP and thereby secreting factors such as Smac, DIABLO, APAF1, and Cytochrome C. second mitochondria-derived activator of caspases (Smac), direct IAP binding protein with low pI (DIABLO), mitochondrial outer membrane permeabilization (MOMP) (This figure is original by the author)
Paper: Advances in mitochondrial-targeted colorectal cancer therapy: Mechanistic insights and clinical translation. Hao Che, et al. iScience. 2026 Feb 20;29(2). PMC12816803, F2
Pathway figure: Advances in mitochondrial-targeted colorectal cancer therapy: Mechanistic insights and clinical translation
